Pathway: triacylglycerol biosynthesis
Organism: Ricinus communis (Castor bean)

Class: Glycerolipid metabolism

Member: Diacylglycerol O-acyltransferase 2, gene DGAT2, UniProt A1A442, EC 2.3.1.20
  an acyl-CoA + a 1,2-diacyl-sn-glycerol => a triacyl-sn-glycerol + CoA [RHEA:10868] PMID:17084870
  1,2-di-(12R-hydroxy-9Z-octadecenoyl)-sn-glycerol + (12R)-hydroxy-(9Z)-octadecenoyl-CoA => 1,2,3-tri-(12R-hydroxy-9Z-octadecenoyl)-glycerol + CoA [RHEA:56536] PMID:17084870
  Location: Endoplasmic reticulum membrane; Multi-pass membrane protein. Lipid droplet
  Function: Involved in triacylglycerol (TAG) synthesis (PubMed:17084870). Catalyzes the acylation of the sn-3 hydroxy group of sn-1,2-diricinolein using ricinoleoyl-CoA (PubMed:17084870).
  Evidence for the pathway: curator inference
